N-(1-deoxy-beta-D-fructopyranos-1-yl)glycine + O2 = 2-[(E)-{[(2R,3S,4R,5R)-2,3,4,5-tetrahydroxyoxan-2-yl]methylidene}amino]acetate + H2O2 + H(+)
Rhea reaction RHEA:77799

Participants:
- N-(1-deoxy-beta-D-fructopyranos-1-yl)glycine [N-(1-deoxy-β-D-fructopyranos-1-yl)glycine betaine]: CHEBI:228140; formula C8H15NO7, charge 0; SMILES O=C([O-])C[NH2+]C[C@@]1(O)OC[C@@H](O)[C@@H](O)[C@@H]1O
- O2 [dioxygen]: CHEBI:15379; formula O2, charge 0; SMILES O=O
- 2-[(E)-{[(2R,3S,4R,5R)-2,3,4,5-tetrahydroxyoxan-2-yl]methylidene}amino]acetate: CHEBI:228142; formula C8H12NO7, charge -1; SMILES O=C([O-])C/N=C/[C@@]1(O)OC[C@@H](O)[C@@H](O)[C@@H]1O
- H2O2 [hydrogen peroxide]: CHEBI:16240; formula H2O2, charge 0; SMILES OO
- H(+) [hydron]: CHEBI:15378; formula H, charge 1; SMILES [H+]
Reaction SMILES (left to right): O=C([O-])C[NH2+]C[C@@]1(O)OC[C@@H](O)[C@@H](O)[C@@H]1O.O=O>>O=C([O-])C/N=C/[C@@]1(O)OC[C@@H](O)[C@@H](O)[C@@H]1O.[H]OO[H].[H+]
Status: approved, chemically balanced.
Cross-references: MetaCyc RXN-22779
Comment: RHEA:77799 part of RHEA:77783 Published in: Horiuchi, T., Kurokawa, T. and Saito, N. Purification and properties of fructosyl-amino acid oxidase from Corynebacterium sp. 2-4-1. Agr Biol Chem Tokyo 53 (1989) 103–110. DOI: 10.1080/00021369.1989.10869245
Specific form of: an N-(1-deoxy-beta-D-fructopyranos-1-yl)amine + O2 = an (E)-{[(2R,3S,4R,5R)-2,3,4,5-tetrahydroxyoxan-2-yl]methylidene}amine + H2O2 + H(+) (RHEA:77791)

Literature: PMID:14568004, PMID:12506967
